Reaction: acyl-phosphate:D-glucose phosphotransferase
KEGG reaction R08404

[Equation]
Acyl phosphate + D-Glucose <=> Carboxylate + D-Glucose 6-phosphate

[Compounds]
* D-Glucose (C00031, C6H12O6)
* Carboxylate (C00060, CO2R)
* D-Glucose 6-phosphate (C00092, C6H13O9P)
* Acyl phosphate (C02133, CH2O5PR)

[Substrate-product pairs]
* D-Glucose / D-Glucose 6-phosphate (RC00017)
* Carboxylate / Acyl phosphate (RC00043)

[Enzymes]
* acyl-phosphate---hexose phosphotransferase (EC 2.7.1.61)
